Organism: Homo sapiens
Source: UniProt location, location

Members (134):
ABCA3, ABCA5, ABCB6, ABHD6, ADAM30, AP5M1, AP5S1, ARL8A, ARL8B, ATG9A, ATP10B, ATP13A2, ATP13A3, ATP13A4, ATP9A, BAIAP3, CD63, CDIP1, CHMP1B, CHMP2A, CHMP2B, CHMP3, CHMP4A, CHMP4B, CHMP4C, CHMP6, CLCN3, CLCN4, CLCN6, CLN3, CYB561A3, ELAPOR1, ENTREP1, GALNTL5, GPR65, HLA-DMA, HLA-DMB, HLA-DRA, HLA-DRB1, HLA-DRB3, HLA-DRB4, HLA-DRB5, IFITM2, IFITM3, IRGM, KCNK6, LAMP1, LAMTOR1, LAMTOR2, LAMTOR3
LAPTM4B, LITAF, MAPKAP1, MARCHF1, MCOLN1, MCOLN2, MCOLN3, MICALL1, MITD1, MMD, MR1, MTMR4, MVB12A, MVB12B, NOTCH1, NPC1, NSG1, NSG2, NTRK1, OSBPL11, OSBPL9, PIKFYVE, PIP4P1, PIP4P2, PLD1, PLD3, PLEKHM1, RAB7A, RHOB, RILP, RMC1, RNF13, SLC11A1, SLC1A1, SLC29A3, SLC30A3, SLC30A4, SLC31A1, SLC31A2, SLC38A9, SLC39A14, SLC9A6, SLC9A9, SNF8, SNX14, SNX16, SPAAR, SPPL2A, STARD3, STARD3NL
STOML1, TICAM2, TMEM106B, TMEM163, TMEM59, TMEM9, TPCN2, TSG101, TSPAN15, UBXN6, VAMP7, VAMP8, VOPP1, VPS11, VPS13C, VPS16, VPS18, VPS28, VPS33A, VPS33B, VPS37A, VPS37B, VPS37C, VPS37D, VPS39, VPS41, VPS4A, VPS4B, VTI1B, WDR81, WDR91, YIPF1, YIPF2, ZMPSTE24

Category: Late endosome membrane